CTNNB1
Organism: Homo sapiens
Protein name: Catenin beta-1

Receptors in cell-cell communication lists:
AQP1 (Aquaporin-1): listed by Cellinker (via LIANA)